Uncommon Terpenoids from Salvia Species: Chemistry, Biosynthesis and Biological Activities
Uncommon Terpenoids from Salvia Species: Chemistry, Biosynthesis and Biological Activities. Salar Hafez Ghoran, et al. Molecules. 2022 Feb;27(3):1128. PMC8838292, F5

Structures of 9–11 and their proposed biosynthetic pathway.

Candidate Mus musculus genes, from OCR of the figure and alias matching: Ipp, oh, H20
